ModelSEED model template for human. Each reaction is followed by the functional roles that bring it into a model.

GDP-L-fucose + Galactosylgloboside <=> GDP + Globo-H (rxn31285; gapfilling)
H2O + Globoside <=> N-Acetyl-D-chondrosamine + Globotriaosylceramide (rxn31484; gapfilling)

Name of this pathway: Glycosphingolipid biosynthesis - globo series